Automatic matches of the figure's words to Homo sapiens gene names (unchecked): EPHA1, EPHA2, EPHB1, EPHB2, EPHB4

Caption: Pathway in colorectal cancer (CRC) progression from normal colon to late-stage cancer.
Paper: Epigenetic silencing of EphA1 expression in colorectal cancer is correlated with poor survival. N I Herath, et al. Br J Cancer. 2009 Apr 7;100(7):1095-1102. PMC2670002, F7
Pathway figure: Pathway in colorectal cancer (CRC) progression from normal colon to late-stage cancer
